GLG1
Organism: Homo sapiens
Identifier: Q92896
Protein name: Golgi apparatus protein 1

Regulation collected from pathway and interaction resources:
- SELE (E-selectin) acts on GLG1 [CellChatDB, CellPhoneDB, HPRD, KEGG, Wang; PMID 11404363]
- Signalling regulators without a cited paper, each activates GLG1: TGFB1 [Wang]
- AR (Androgen receptor) regulates transcription of GLG1 [HTRIdb; PMID 20610535]
- FOXP3 (Forkhead box protein P3) regulates transcription of GLG1 [HTRIdb; PMID 20554955]
- YY1 (Transcriptional repressor protein YY1) regulates transcription of GLG1 [HOCOMOCO, JASPAR, ORegAnno, DoRothEA confidence C; PMID 22951020]
- Binding partners, no direction known: NFKB2 [HPRD, NetPath, SPIKE, Wang; PMID 14743216, 17145710]

Intercellular roles and location: adhesion, cell adhesion, cell surface, cell surface ligand, extracellular, intracellular, ligand regulator, plasma membrane, plasma membrane transmembrane, receptor, secreted, transmembrane, transmembrane predicted
NetPath pathways: Tumor necrosis factor (TNF) alpha